# Mutation-caused aberrant SOD1 to IRE1a-XBP1 signaling pathway
KEGG network element N01148, Homo sapiens
Type: Variant

## Definition
SOD1* -| BIP -| ERN1 -> XBP1

## Steps
1. SOD1* inhibits BIP (HSPA5).
2. BIP inhibits ERN1.
3. ERN1 activates XBP1.

## Variants
  6647v1 (SOD1*)  SOD1 mutation

## Genes
  SOD1; superoxide dismutase 1 (GeneID 6647)
  HSPA5; heat shock protein family A (Hsp70) member 5 (GeneID 3309)
  ERN1; endoplasmic reticulum to nucleus signaling 1 (GeneID 2081)
  XBP1; X-box binding protein 1 (GeneID 7494)

## Network maps
  Unfolded protein response (nt06534)
  Amyotrophic lateral sclerosis (nt06464)
  Pathways of neurodegeneration (nt06466)

## Pathways
  Amyotrophic lateral sclerosis (hsa05014)

## Diseases
  Amyotrophic lateral sclerosis (ALS) (H00058)

## References
  Turner BJ and Atkin JD. ER stress and UPR in familial amyotrophic lateral sclerosis. Curr Mol Med 6:79-86 (2006) doi:10.2174/156652406775574550
  Walker AK and Atkin JD. Stress signaling from the endoplasmic reticulum: A central player in the pathogenesis of amyotrophic lateral sclerosis. IUBMB Life 63:754-63 (2011) doi:10.1002/iub.520
  Ramesh N and Pandey UB. Autophagy Dysregulation in ALS: When Protein Aggregates Get Out of Hand. Front Mol Neurosci 10:263 (2017) doi:10.3389/fnmol.2017.00263
